Reaction: S-adenosyl-L-homocysteine (MNXM1102167) + 9 H(+) (MNXM1) + Cobalt-precorrin 6 (MNXM736810) + acetaldehyde (MNXM75) = S-adenosyl-L-methionine (MNXM1363767) + Cobalt-precorrin 5 (MNXM736804) + H2O (WATER)
Mass and charge balanced.
Compounds:
- S-adenosyl-L-homocysteine (MNXM1102167; chebi:57856), C14H20N6O5S, charge 0, SMILES NC1=NC=NC2=C1N=CN2[C@@H]1O[C@H](CSCC[C@H]([NH3+])C(=O)[O-])[C@@H](O)[C@H]1O
- H(+) (MNXM1; mnx:PROTON), H, charge 1, SMILES [H+]
- Cobalt-precorrin 6 (MNXM736810; seedM:cpd08372), C44H45CoN4O16, charge -7, SMILES C[C@]1(CC(=O)[O-])C(CCC(=O)[O-])=C2C[C@@]3(C)C(=CC(=O)[O-])C(CCC(=O)[O-])=C4CC5=[N+]6C(=C(CC(=O)[O-])[C@@]5(C)CCC(=O)[O-])[C@]5(C)N7C(=CC1=[N+]2[Co-2]76[NH+]43)[C@@H](CCC(=O)[O-])[C@]5(C)CC(=O)[O-]
- acetaldehyde (MNXM75; chebi:15343), C2H4O, charge 0, SMILES CC=O
- S-adenosyl-L-methionine (MNXM1363767; chebi:59789), C15H23N6O5S, charge 1, SMILES C[S+](CC[C@H]([NH3+])C(=O)[O-])C[C@H]1O[C@@H](N2C=NC3=C2N=CN=C3N)[C@H](O)[C@@H]1O
- Cobalt-precorrin 5 (MNXM736804; keggC:C11541), C45H53CoN4O16, charge 1, SMILES CC1OC(=O)C[C@@]2(C)[C@H](CCC(=O)O)C3=NC12C1=N/C(=C\C2=N[C@@](C)(CC4=C(CCC(=O)O)[C@](C)(CC(=O)O)/C(=C/3)N4[Co+])C(CC(=O)O)=C2CCC(=O)O)[C@](C)(CCC(=O)O)C1CC(=O)O
- H2O (WATER; mnx:WATER), H2O, charge 0, SMILES [H]O[H]

The same reaction in each source database:
- KEGG: Cobalt-precorrin 5 + S-Adenosyl-L-methionine + H2O <=> Cobalt-precorrin 6 + S-Adenosyl-L-homocysteine + Acetaldehyde
- ModelSEED: H2O + S-Adenosyl-L-methionine + Cobalt-precorrin 5 = S-Adenosyl-homocysteine + 2 H+ + Acetaldehyde + Cobalt-precorrin 6

Names: R05811; precorrin-5 C1-methyltransferase
EC numbers: 2.1.1.-
Source identifiers: KEGG R05811, ModelSEED rxn04049
MetaNetX MNXR153256
